dimethoxy-4-indophenyl-2-aminopropane
organism not stated, Comparative Toxicogenomics Database, MeSH C113896

Interactions in context:
- dimethoxy-4-indophenyl-2-aminopropane binds to and results in increased activity of HTR2A protein (PMID 19347958)
